Caption: The distribution and contribution of nitrogen/carbon metabolism for lipid metabolism pathway. Black words the metabolic pathways which are related to lipid synthesis, gray words the metabolic pathways which are not related to lipid synthesis. Blue arrow N flow pathways, red arrow C flow pathways, green arrow N and C flow pathways. Solid arrow one step of metabolic flow, dotted arrow more than one step of metabolic flow
Paper: Comparative metabolic profiling of the lipid-producing green microalga Chlorella reveals that nitrogen and carbon metabolic pathways contribute to lipid metabolism. Hui Chen, et al. Biotechnol Biofuels. 2017;10:153. PMC5471736, F10
Pathway figure: The distribution and contribution of nitrogen/carbon metabolism for lipid metabolism pathway
